Alloxanthine
KEGG compound C07599
Also called: Oxipurinol; Oxypurinol

Properties
* Formula: C5H4N4O2
* Exact mass: 152.0334
* Mol weight: 152.11

Classification
* Lipids > PR  Prenol lipids > PR01 Isoprenoids > PR0107 C40 isoprenoids (tetraterpenes)

Comment
* Same as: D02365

Cross-references
* CAS: 2465-59-0
* PubChem: 9801
* ChEBI: 28315
* PDB-CCD: 141[PDBj]
* J-GLOBAL: J9.510I
